Olfr215 (MGI:MGI:3030049)
Organism: Mus musculus
Type: Gene Ontology causal activity model

Annotated activities:
- Or6d15 acts causally upstream of or within G protein-coupled receptor signaling pathway [sequence alignment: PMID 14611657]
- Or6d15 acts causally upstream of or within sensory perception of smell [sequence alignment: PMID 14611657]
- Or6d15 has olfactory receptor activity [sequence alignment: PMID 14611657]
Other statements:
- Or6d15 (located in membrane) [sequence alignment: PMID 14611657]